Pathway figure: Comparison of ATR activation and signaling pathway in interphase and in mitosis
Paper: A TRilogy of ATR’s Non-Canonical Roles Throughout the Cell Cycle and Its Relation to Cancer. Yoon Ki Joo, et al. Cancers (Basel). 2024 Oct;16(20). PMC11506335, F3
Automatic matches of the figure's words to Homo sapiens gene names (unchecked): ATR, ATRIP, ETAA1, TOPBP1, CDK1, WEE1

Caption: Comparison of ATR activation and signaling pathway in interphase and in mitosis. As described extensively in the previous section, ATR is primarily activated through the creation of single-stranded DNA breaks (SSBs) or stalled replication forks during interphase, which act as recruitment sites for ATRIP, an essential ATR binding partner. Once ATR is recruited to these sites, additional factors, including the 9-1-1 complex, TopBP1, and ETAA1, are able to fully activate ATR and the downstream signaling cascade, mainly through Chk1. The primary role of active Chk1 in this context is to arrest the cell cycle until the damaged DNA is repaired or to promote apoptosis if the degree of DNA damage is beyond repair. In contrast, ATR in mitosis is primarily recruited to the centromeres through centromeric R-loops, which are likely formed by transcription of the centromeric regions. Once activated, ATR activates Chk1 as it does during interphase. However, active Chk1 in mitosis primarily phosphorylates and activates Aurora kinase B and also promotes recruitment of essential spindle assembly checkpoint (SAC) components to the kinetochore to promote faithful chromosome segregation
